Relations of Homo sapiens POU3F1 in Comparative Toxicogenomics Database, through Pathway Commons
Gene-to-gene relations here were derived automatically, often by joining two papers through a shared chemical. They need not mean that one gene acts on the other.

POU3F1 has its expression controlled by NOG [PMID 27188386].
POU3F1 is affected by 17beta-estradiol [PMID 31614463]; 8-Br-cAMP [PMID 22079614]; CD437 [PMID 12958071]; Licochalcone B [PMID 33647349]; all-trans-retinoic acid [PMID 20488242, 21934132, 31600526]; aristolochic acid A [PMID 33212167]; benzo[a]pyrene [PMID 27901495, 32234424]; calcitriol [PMID 16002434]; cisplatin [PMID 27392435]; diazinon [PMID 22964155]; dorsomorphin [PMID 27188386]; entinostat [PMID 26272509, 27188386]; iron dichloride [PMID 35984750]; lead(0) [PMID 19921347, 28903495]; mercury dibromide [PMID 26272509, 27188386]; methylisothiazolinone [PMID 31629900]; methylmercury chloride [PMID 26272509]; niclosamide [PMID 36318118]; p-chloromercuribenzoic acid [PMID 26272509, 27188386]; panobinostat [PMID 26272509, 27188386]; phenylmercury acetate [PMID 26272509, 27188386]; sodium arsenite [PMID 34032870]; trichostatin A [PMID 15901671, 24935251, 26272509, 27188386]; triclosan [PMID 30510588]; urethane [PMID 28818685].
POU3F1 is affected by valproic acid [PMID 15901671, 23179753, 24383497, 24935251, 26272509, 27188386 and 2 more]; vorinostat [PMID 26272509, 27188386].